Curated chemical-gene interactions, Comparative Toxicogenomics Database
Organism: Mus musculus

The compound results in decreased expression of protein:
- Ahsa1, Arf3, Arhgap35, Atp5mf, Atp5mj, Atp6v1g2, Atp6v1h, Cldn11, mt-Co2, Cox6c, Dnm3, Dpysl4, Eef1b2, Ehd3, Eprs1, Exoc1, Gdap1l1, Gnaq, Gpi1, H3c1, H3f3a, Hnrnpl, Hsbp1, Hsd17b10, Hspa4l, Idh3a, Iqsec1, Kif2a, Me1, Mif, Napb, Ndufa13, Ndufab1, Nefl, Pabpc2, Pcbp1, Pcbp2, Pcyt2, Pfkp, Pgam2, Plaa, Plp1, Psmc4, RAB1, Rhot1, Rpl7, Rps20, Sccpdh, Slc2a1, Synj1, Tuba1b, Tubb6, Vdac1 (PMID 29932956)

The compound results in increased expression of mRNA:
- Ada, Apold1, Arl4d, Arrdc2, Cartpt, Cbln3, Ccl2, Ccn1, Ccn2, Cd93, Cdkn1a, Cebpd, Cep131, Crtam, Ctla2a, Cyp1b1, Edn1, Egr4, Eln, Fat2, Fos, Fosb, Gabra6, Gabrd, Gadd45g, Gfap, Jun, Lox, Lrg1, Maff, Map3k6, Neurod2, Nfkbia, Opalin, P2ry2, Pglyrp1, Plaur, Ror1, Serpine1, Sgk1, Slc17a7, Stra6, Tinagl1, Tmem252, Tmem81, Txnip, Ucp2, Zfp36 (PMID 31843631)
- Prkab1, Vim (PMID 29932956)

The compound results in increased expression of protein:
- Acat2, Alb, Atp6v1g1, C1qbp, Cend1, Dnah6, Fas, Git1, Gpd2, Hbb-b1, Hif1a, Hnrnpd, Lgi3, Lmna, Nfe2l2, Ogdhl, Oxct1, Prkacb, Set, Slc25a51, Sv2a, Tnf, Trf, Vim, Vps26b (PMID 29932956)
- Atf2 (PMID 31843631)

The compound results in decreased expression of mRNA:
- Dbh, Depdc7, Erbb3, Sinhcaf, Gh, Lbr, Nkx2-9, P4ha1, Rint1, Rln3, Rnf225, Sdf2l1, Slc6a2 (PMID 31843631)
- Ahsa1 (PMID 29932956)

The compound results in increased phosphorylation of protein:
- Akt1, Mapk9, Prkaca, Rps6kb1 (PMID 31843631)

The compound results in increased activity of protein:
- Maoa, Maob (PMID 36610655)
- Trpa1 (PMID 18031925)

The compound affects the expression of protein:
- Arpc4, Dstn (PMID 29932956)

Interactions in context:
- CBS gene mutant form results in decreased chemical synthesis of the compound (PMID 31283913)
- CBS protein results in increased abundance of the compound (PMID 25086357)
- Fatty Acids, Omega-3 inhibits the reaction [[the compound results in increased abundance of sodium sulfide] which results in decreased expression of CLDN11 protein] (PMID 33068716)
- [the compound results in increased abundance of sodium sulfide] which results in decreased expression of CLDN11 protein (PMID 33068716)
- [the compound results in increased abundance of sodium sulfide] which results in decreased expression of CLDN5 mRNA (PMID 33068716)
- [the compound results in increased abundance of sodium sulfide] which results in decreased expression of CLDN5 protein (PMID 33068716)
- Fatty Acids, Omega-3 inhibits the reaction [[the compound results in increased abundance of sodium sulfide] which results in decreased expression of CTNNB1 mRNA] (PMID 33068716)
- [the compound results in increased abundance of sodium sulfide] which results in decreased expression of CTNNB1 mRNA (PMID 33068716)
- GDF11 protein inhibits the reaction [the compound inhibits the reaction [paraform results in decreased expression of SQSTM1 protein]] (PMID 37105376)
- Fatty Acids, Omega-3 inhibits the reaction [[the compound results in increased abundance of sodium sulfide] which results in decreased expression of GJA1 mRNA] (PMID 33068716)
- [the compound results in increased abundance of sodium sulfide] which results in decreased expression of GJA1 mRNA (PMID 33068716)
- Fatty Acids, Omega-3 inhibits the reaction [[the compound results in increased abundance of sodium sulfide] which results in decreased expression of OCLN protein] (PMID 33068716)
- [the compound results in increased abundance of sodium sulfide] which results in decreased expression of OCLN protein (PMID 33068716)
- the compound inhibits the reaction [paraform results in decreased expression of SQSTM1 protein] (PMID 37105376)
- 4-(4-fluorophenyl)-2-(4-hydroxyphenyl)-5-(4-pyridyl)imidazole inhibits the reaction [[the compound results in increased abundance of sodium sulfide] which results in decreased expression of TJP1 protein] (PMID 33068716)
- Fatty Acids, Omega-3 inhibits the reaction [[the compound results in increased abundance of sodium sulfide] which results in decreased expression of TJP1 mRNA] (PMID 33068716)
- Fatty Acids, Omega-3 inhibits the reaction [[the compound results in increased abundance of sodium sulfide] which results in decreased expression of TJP1 protein] (PMID 33068716)
- [the compound results in increased abundance of sodium sulfide] which results in decreased expression of TJP1 mRNA (PMID 33068716)
- [the compound results in increased abundance of sodium sulfide] which results in decreased expression of TJP1 protein (PMID 33068716)
- Fatty Acids, Omega-3 inhibits the reaction [[the compound results in increased abundance of sodium sulfide] which results in decreased expression of VCL mRNA] (PMID 33068716)
- [the compound results in increased abundance of sodium sulfide] which results in decreased expression of VCL mRNA (PMID 33068716)

Effects on cell and tissue processes:
- the compound results in decreased aerobic respiration (PMID 36610655)
- the compound results in decreased cytochrome-c oxidase activity, in Brain Stem (PMID 36610655)
- [GYY 4137 results in increased abundance of the compound] inhibits the reaction [Paraquat results in increased detection of oxidative stress], in Aorta (PMID 26422756)
- SIRT3 protein affects the reaction [[GYY 4137 results in increased abundance of the compound] inhibits the reaction [Paraquat results in increased detection of oxidative stress]], in Aorta (PMID 26422756)
- the compound affects dopamine metabolic process, in Brain Stem (PMID 36610655)
- [the compound affects dopamine metabolic process] which results in increased abundance of 3,4-Dihydroxyphenylacetic Acid, in Brain Stem (PMID 36610655)
- [the compound affects dopamine metabolic process] which results in increased abundance of Dopamine, in Brain Stem (PMID 36610655)
- [[Dexamethasone co-treated with 1-Methyl-3-isobutylxanthine co-treated with INS1 protein] results in increased fat cell differentiation] which results in increased abundance of the compound, in 3T3-L1 Cells (PMID 31154084)
- propargylglycine inhibits the reaction [[[Dexamethasone co-treated with 1-Methyl-3-isobutylxanthine co-treated with INS1 protein] results in increased fat cell differentiation] which results in increased abundance of the compound], in 3T3-L1 Cells (PMID 31154084)
- sodium sulfide promotes the reaction [[[Dexamethasone co-treated with 1-Methyl-3-isobutylxanthine co-treated with INS1 protein] results in increased fat cell differentiation] which results in increased abundance of the compound], in 3T3-L1 Cells (PMID 31154084)
- the compound affects glutamate metabolic process, in Brain Stem (PMID 36610655)
- [the compound affects glutamate metabolic process] which results in decreased abundance of Glutamic Acid, in Brain Stem (PMID 36610655)
- [Arsenic affects hydrogen sulfide biosynthetic process] which affects the abundance of the compound, in Cerebral Cortex (PMID 37482551)
- [Arsenic affects hydrogen sulfide biosynthetic process] which results in decreased abundance of the compound, in Hippocampus (PMID 37482551)
- [[Arsenic co-treated with Fluorides] affects hydrogen sulfide biosynthetic process] which affects the abundance of the compound, in Cerebral Cortex (PMID 37482551)
- [[Arsenic co-treated with Fluorides] affects hydrogen sulfide biosynthetic process] which results in decreased abundance of the compound, in Hippocampus (PMID 37482551)
- [Fluorides affects hydrogen sulfide biosynthetic process] which affects the abundance of the compound, in Cerebral Cortex (PMID 37482551)
- [Fluorides affects hydrogen sulfide biosynthetic process] which results in decreased abundance of the compound, in Hippocampus (PMID 37482551)
- [bisphenol A affects hydrogen sulfide metabolic process] which results in decreased abundance of the compound, in Kidney (PMID 34314248)
- [[Cadmium Chloride results in increased abundance of Cadmium] which affects hydrogen sulfide metabolic process] which results in increased abundance of the compound, in Myoblasts, Cell Line, Transformed (PMID 31048218)
- [[Cadmium Chloride results in increased abundance of Cadmium] which affects hydrogen sulfide metabolic process] which results in increased abundance of the compound, in Tibia, Muscle, Skeletal (PMID 31048218)
- [sodium arsenite affects hydrogen sulfide metabolic process] which results in increased abundance of the compound, in Cerebral Cortex (PMID 32194376)
- the compound affects motor behavior (PMID 31843631)
- the compound results in increased negative regulation of locomotion involved in locomotory behavior (PMID 29932956)
- 2-aminoethoxydiphenyl borate inhibits the reaction [the compound results in increased neuron death], in Cerebral Cortex, Neurons, Cells, Cultured (PMID 36882182)
- the compound results in increased neuron death, in Cerebral Cortex, Neurons, Cells, Cultured (PMID 36882182)
- the compound affects norepinephrine metabolic process, in Brain Stem (PMID 36610655)
- [the compound affects norepinephrine metabolic process] which results in increased abundance of Norepinephrine, in Brain Stem (PMID 36610655)
- the compound results in increased positive regulation of necrotic cell death, in Inferior Colliculi (PMID 29932956)
- 2-aminoethoxydiphenyl borate inhibits the reaction [the compound results in decreased regulation of calcium ion transmembrane transport], in Cerebral Cortex, Neurons, Cells, Cultured (PMID 36882182)
- Dizocilpine Maleate promotes the reaction [the compound results in decreased regulation of calcium ion transmembrane transport], in Cerebral Cortex, Neurons, Cells, Cultured (PMID 36882182)
- the compound results in decreased regulation of calcium ion transmembrane transport, in Cerebral Cortex, Neurons, Cells, Cultured (PMID 36882182)
- Nifedipine promotes the reaction [the compound results in decreased regulation of calcium ion transmembrane transport], in Cerebral Cortex, Neurons, Cells, Cultured (PMID 36882182)
- perampanel affects the reaction [the compound results in decreased regulation of calcium ion transmembrane transport], in Cerebral Cortex, Neurons, Cells, Cultured (PMID 36882182)
- 2-aminoethoxydiphenyl borate inhibits the reaction [the compound results in decreased regulation of cytosolic calcium ion concentration], in Cerebral Cortex, Neurons, Cells, Cultured (PMID 36882182)
- Dizocilpine Maleate promotes the reaction [the compound results in decreased regulation of cytosolic calcium ion concentration], in Cerebral Cortex, Neurons, Cells, Cultured (PMID 36882182)
- the compound results in decreased regulation of cytosolic calcium ion concentration, in Cerebral Cortex, Neurons, Cells, Cultured (PMID 36882182)
- Nifedipine promotes the reaction [the compound results in decreased regulation of cytosolic calcium ion concentration], in Cerebral Cortex, Neurons, Cells, Cultured (PMID 36882182)
- perampanel affects the reaction [the compound results in decreased regulation of cytosolic calcium ion concentration], in Cerebral Cortex, Neurons, Cells, Cultured (PMID 36882182)
- Methylene Blue inhibits the reaction [[sodium bisulfide results in increased abundance of the compound] which affects regulation of mitochondrial membrane potential], in Myocytes, Cardiac, Mitochondria (PMID 30590764)
- [sodium bisulfide results in increased abundance of the compound] which affects regulation of mitochondrial membrane potential, in Myocytes, Cardiac, Mitochondria (PMID 30590764)
- 2-aminoethoxydiphenyl borate inhibits the reaction [the compound results in decreased regulation of neuronal action potential], in Cerebral Cortex, Neurons, Cells, Cultured (PMID 36882182)
- the compound results in decreased regulation of neuronal action potential, in Cerebral Cortex, Neurons, Cells, Cultured (PMID 36882182)
- the compound results in decreased regulation of neuronal action potential, in Brain (PMID 36882182)
- the compound results in decreased regulation of respiratory system process, in Lung (PMID 36882182)
- the compound inhibits the reaction [Hydrogen Peroxide results in increased response to oxidative stress], in Brain, Cell Line, Tumor (PMID 19852698)
- Fatty Acids, Omega-3 inhibits the reaction [[the compound results in increased abundance of sodium sulfide] which affects spermatogenesis], in Semen (PMID 33068716)
- [the compound results in increased abundance of sodium sulfide] which results in decreased spermatogenesis, in Semen (PMID 33068716)
- Fatty Acids, Omega-3 inhibits the reaction [[the compound results in increased abundance of sodium sulfide] which results in decreased sperm motility], in Semen (PMID 33068716)
- [the compound results in increased abundance of sodium sulfide] which affects sperm motility, in Semen (PMID 33068716)
- Methylene Blue inhibits the reaction [[sodium bisulfide results in increased abundance of the compound] which results in increased superoxide anion generation], in Myocytes, Cardiac, Mitochondria (PMID 30590764)
- [sodium bisulfide results in increased abundance of the compound] which results in increased superoxide anion generation, in Myocytes, Cardiac, Mitochondria (PMID 30590764)
- Fatty Acids, Omega-3 inhibits the reaction [[[the compound results in increased abundance of sodium sulfide] which affects testosterone biosynthetic process] which results in decreased abundance of Testosterone], in Serum (PMID 33068716)
- [the compound results in increased abundance of sodium sulfide] which affects testosterone biosynthetic process, in Serum (PMID 33068716)
- [[the compound results in increased abundance of sodium sulfide] which affects testosterone biosynthetic process] which results in decreased abundance of Testosterone, in Serum (PMID 33068716)
- [GYY 4137 results in increased abundance of the compound] inhibits the reaction [Paraquat inhibits the reaction [Acetylcholine results in increased vasodilation]], in Aorta (PMID 26422756)
- [GYY 4137 results in increased abundance of the compound] inhibits the reaction [Paraquat inhibits the reaction [Acetylcholine results in increased vasodilation]], in Aorta, Mesenteric Arteries (PMID 26422756)
- SIRT3 protein affects the reaction [[GYY 4137 results in increased abundance of the compound] inhibits the reaction [Paraquat inhibits the reaction [Acetylcholine results in increased vasodilation]]], in Aorta (PMID 26422756)
- SIRT3 protein affects the reaction [[GYY 4137 results in increased abundance of the compound] inhibits the reaction [Paraquat inhibits the reaction [Acetylcholine results in increased vasodilation]]], in Aorta, Mesenteric Arteries (PMID 26422756)
- tempol affects the reaction [SIRT3 protein affects the reaction [[GYY 4137 results in increased abundance of the compound] inhibits the reaction [Paraquat inhibits the reaction [Acetylcholine results in increased vasodilation]]]], in Aorta (PMID 26422756)
- tempol promotes the reaction [[GYY 4137 results in increased abundance of the compound] inhibits the reaction [Paraquat inhibits the reaction [Acetylcholine results in increased vasodilation]]], in Aorta (PMID 26422756)

Compound: Hydrogen Sulfide (MeSH D006862)
